Reaction: phosphonate:NAD+ oxidoreductase
KEGG reaction R05746

## Equation
Phosphonic acid + NAD+ + H2O <=> Orthophosphate + NADH + H+

## Compounds
  H2O (C00001, H2O)
  NAD+ (C00003, C21H28N7O14P2)
  NADH (C00004, C21H29N7O14P2)
  Orthophosphate (C00009, H3PO4)
  H+ (C00080, H)
  Phosphonic acid (C06701, H3PO3)

## Substrate-product pairs
  NAD+ / NADH (RC00001)

## Enzymes
  phosphite dehydrogenase (EC 1.20.1.1)

## Cross-references
  RHEA: 13176
